Target: DGAT2
Organism: Homo sapiens
Identifier: Q96PD7
Protein name: Diacylglycerol O-acyltransferase 2

Regulation collected from pathway and interaction resources:
- CEBPA (CCAAT/enhancer-binding protein alpha) induces transcription of DGAT2 [ARACNe-GTEx, ExTRI, GEREDB, NTNU.Curated, PAZAR, DoRothEA confidence D; PMID 17504763, 20416398]
- SREBF1 (Sterol regulatory element-binding protein 1) induces transcription of DGAT2 [ExTRI, NTNU.Curated; PMID 23300015]
- SPRY4-IT1 acts on DGAT2 [ncRDeathDB; PMID 25344859]

Intercellular roles and location: intracellular, transmembrane, transmembrane predicted